L-ornithine + glyoxylate = 5-amino-2-oxopentanoate + glycine
Rhea reaction RHEA:77331

Left side:
- L-ornithine [L-ornithinium(1+)]: CHEBI:46911; formula C5H13N2O2, charge 1; SMILES [NH3+]CCC[C@H]([NH3+])C(=O)[O-]
- glyoxylate: CHEBI:36655; formula C2HO3, charge -1; SMILES O=CC(=O)[O-]
Right side:
- 5-amino-2-oxopentanoate [5-amino-2-oxopentanoic acid zwitterion]: CHEBI:58802; formula C5H9NO3, charge 0; SMILES [NH3+]CCCC(=O)C(=O)[O-]
- glycine [glycine zwitterion]: CHEBI:57305; formula C2H5NO2, charge 0; SMILES [NH3+]CC(=O)[O-]
Reaction SMILES (left to right): [NH3+]CCC[C@H]([NH3+])C(=O)[O-].[H]C(=O)C(=O)[O-]>>[NH3+]CCCC(=O)C(=O)[O-].[NH3+]CC(=O)[O-]
Status: approved, chemically balanced.

Enzymes curated in Swiss-Prot (5 proteins, 5 organisms):
- Rattus norvegicus (Rat): Agxt2, Alanine--glyoxylate aminotransferase 2, mitochondrial (Q64565; experimental; PMID:2123486)
- Bos taurus (Bovine): AGXT2, Alanine--glyoxylate aminotransferase 2, mitochondrial (Q17QF0; by similarity)
- Homo sapiens (Human): AGXT2, Alanine--glyoxylate aminotransferase 2, mitochondrial (Q9BYV1; by similarity)
- Mus musculus (Mouse): Agxt2, Alanine--glyoxylate aminotransferase 2, mitochondrial (Q3UEG6; by similarity)
- Pongo abelii (Sumatran orangutan) (Pongo pygmaeus abelii): AGXT2, Alanine--glyoxylate aminotransferase 2, mitochondrial (Q5RFA3; by similarity)

Literature: PMID:2123486
